Fatty Acid Biosynthesis (MetaCyc pathway class)

ModelSEED biochemistry holds 606 reactions in this class.

Broader classes: Fatty Acid and Lipid Biosynthesis

Narrower classes: α-Linolenate Biosynthesis; γ-Linolenate Biosynthesis; (5Z)-dodecenoate Biosynthesis; Arachidonate Biosynthesis; Conjugated Fatty Acid Biosynthesis; Cyclopropane Fatty Acid Biosynthesis; Docosahexaenoate Biosynthesis; Epoxylated Fatty Acid Biosynthesis; Fatty Acid Containing acetylenic bond Biosynthesis; Hydroxylated Fatty Acid Biosynthesis; Icosapentaenoate Biosynthesis; Linoleate Biosynthesis; Oleate Biosynthesis; Palmitate Biosynthesis; Palmitoleate Biosynthesis; Polyunsaturated Fatty Acid Biosynthesis; Stearate Biosynthesis; Unsaturated Fatty Acid Biosynthesis; Vernolate Biosynthesis

Pathways whose reactions all fall in this class (84):
- α-eleostearate biosynthesis (2 reactions)
- α-linolenate biosynthesis I (plants and red algae) (3 reactions)
- α-linolenate biosynthesis II (cyanobacteria) (1 reactions)
- γ-linolenate biosynthesis I (plants) (2 reactions)
- γ-linolenate biosynthesis II (animals) (3 reactions)
- γ-linolenate biosynthesis III (cyanobacteria) (1 reactions)
- (4Z,7Z,10Z,13Z,16Z)-docosa-4,7,10,13,16-pentaenoate biosynthesis II (4-desaturase) (5 reactions)
- (4Z,7Z,10Z,13Z,16Z)-docosapentaenoate biosynthesis (6-desaturase) (13 reactions)
- (5Z)-dodecenoate biosynthesis I (7 reactions)
- (5Z)-dodecenoate biosynthesis II (7 reactions)
- (5Z)-icosenoate biosynthesis (2 reactions)
- (7Z,10Z,13Z)-hexadecatrienoate biosynthesis (3 reactions)
- 10,13-epoxy-11-methyl-octadecadienoate biosynthesis (2 reactions)
- 5-hexynoate biosynthesis (3 reactions)
- arachidonate biosynthesis I (6-desaturase, lower eukaryotes) (14 reactions)
- arachidonate biosynthesis II (bacteria) (1 reactions)
- arachidonate biosynthesis III (6-desaturase, mammals) (12 reactions)
- arachidonate biosynthesis IV (8-detaturase, lower eukaryotes) (8 reactions)
- arachidonate biosynthesis V (8-detaturase, mammals) (6 reactions)
- calendate biosynthesis (2 reactions)
- cis-vaccenate biosynthesis (6 reactions)
- crepenynate biosynthesis (4 reactions)
- cyclopropane fatty acid (CFA) biosynthesis (1 reactions)
- dicranin biosynthesis (8 reactions)
- dimorphecolate biosynthesis (6 reactions)
- docosahexaenoate biosynthesis I (lower eukaryotes) (8 reactions)
- docosahexaenoate biosynthesis II (bacteria) (1 reactions)
- docosahexaenoate biosynthesis III (6-desaturase, mammals) (14 reactions)
- docosahexaenoate biosynthesis IV (4-desaturase, mammals) (6 reactions)
- fatty acid biosynthesis (plant mitochondria) (6 reactions)
- fatty acid biosynthesis initiation I (5 reactions)
- fatty acid biosynthesis initiation II (3 reactions)
- fatty acid biosynthesis initiation III (2 reactions)
- fatty acid elongation -- saturated (11 reactions)
- fatty acid salvage (6 reactions)
- fatty acids biosynthesis (yeast) (2 reactions)
- gondoate biosynthesis (anaerobic) (4 reactions)
- hydroxylated fatty acid biosynthesis (plants) (23 reactions)
- icosapentaenoate biosynthesis I (lower eukaryotes) (10 reactions)
- icosapentaenoate biosynthesis II (6-desaturase, mammals) (7 reactions)
- icosapentaenoate biosynthesis III (8-desaturase, mammals) (10 reactions)
- icosapentaenoate biosynthesis IV (bacteria) (1 reactions)
- icosapentaenoate biosynthesis V (8-desaturase, lower eukaryotes) (11 reactions)
- icosapentaenoate biosynthesis VI (fungi) (2 reactions)
- juniperonate biosynthesis (9 reactions)
- linoleate biosynthesis I (plants) (6 reactions)
- linoleate biosynthesis II (animals) (3 reactions)
- linoleate biosynthesis III (cyanobacteria) (1 reactions)
- mycolate biosynthesis (238 reactions)
- octanoyl-[acyl-carrier protein] biosynthesis (mitochondria, yeast) (10 reactions)
- oleate biosynthesis I (plants) (4 reactions)
- oleate biosynthesis II (animals and fungi) (2 reactions)
- oleate biosynthesis III (cyanobacteria) (3 reactions)
- oleate biosynthesis IV (anaerobic) (14 reactions)
- palmitate biosynthesis I (animals and fungi) (31 reactions)
- palmitate biosynthesis II (bacteria and plants) (31 reactions)
- palmitoleate biosynthesis I (from (5Z)-dodec-5-enoate) (12 reactions)
- palmitoleate biosynthesis II (plants and bacteria) (3 reactions)
- palmitoleate biosynthesis III (cyanobacteria) (2 reactions)
- petroselinate biosynthesis (7 reactions)
- pinolenate and coniferonate biosynthesis (2 reactions)
- poly-hydroxy fatty acids biosynthesis (22 reactions)
- punicate biosynthesis (2 reactions)
- ricinoleate biosynthesis (4 reactions)
- sapienate biosynthesis (2 reactions)
- sciadonate biosynthesis (6 reactions)
- stearate biosynthesis I (animals and fungi) (6 reactions)
- stearate biosynthesis II (bacteria and plants) (7 reactions)
- stearate biosynthesis III (fungi) (6 reactions)
- stearidonate biosynthesis (cyanobacteria) (1 reactions)
- sterculate biosynthesis (4 reactions)
- superpathway of fatty acid biosynthesis I (E. coli) (27 reactions)
- superpathway of fatty acid biosynthesis II (plant) (47 reactions)
- superpathway of fatty acid biosynthesis initiation (E. coli) (9 reactions)
- superpathway of fatty acids biosynthesis (E. coli) (60 reactions)
- superpathway of mycolate biosynthesis (281 reactions)
- superpathway of stearidonate biosynthesis (cyanobacteria) (6 reactions)
- superpathway of unsaturated fatty acids biosynthesis (E. coli) (25 reactions)
- triclosan resistance (1 reactions)
- vernolate biosynthesis I (5 reactions)
- vernolate biosynthesis II (2 reactions)
- vernolate biosynthesis III (3 reactions)
- very long chain fatty acid biosynthesis I (10 reactions)
- very long chain fatty acid biosynthesis II (16 reactions)